3-deoxy-D-manno-octulosonate biosynthesis in Bartonella bacilliformis (strain ATCC 35685 / KC583 / Herrer 020/F12,63)

Class: Carbohydrate biosynthesis

Sub-pathway: 3-deoxy-D-manno-octulosonate from D-ribulose 5-phosphate
Step 2 of 3: 2-dehydro-3-deoxyphosphooctonate aldolase, gene kdsA (BARBAKC583_0531), UniProt A1US93, EC 2.5.1.55
  D-arabinose 5-phosphate + phosphoenolpyruvate + H2O = 3-deoxy-alpha-D-manno-2-octulosonate-8-phosphate + phosphate [RHEA:14053]
  Location: Cytoplasm
  Evidence for the pathway: by sequence model
